Pathway figure: Gut microbiota and probiotics on Alzheimer’s disease
Paper: Effects of gut microbiota and probiotics on Alzheimer’s disease. Libing Guo, et al. Transl Neurosci. 2021 Jan 1;12(1):573-580. PMC8713066, F1
Candidate Homo sapiens genes, from OCR of the figure and alias matching: CD14, TLR4, TIRAP, MYD88

Caption: Proposed mechanism of LPS affecting the pathogenensis of AD. AD-related GM dysbiosis contributes to an increased level of plasma LPS, which promotes blood monocyte/macrophage activation and the secretion of pro-inflammatory cytokines mainly through NF-κB pathway. LPS can also cross the BBB, promote neuroinflammation and colocalize with Aβ1-40/42 in amyloid plaques and around vessels in the brain, possibly affecting Aβ pathology and endothelial function.
